MNXR120062: alcohol-forming fatty acyl-CoA reductase (NADPH)

Reaction: 7-hydroxylauroyl-CoA (MNXM147392) + 2 H(+) (MNXM1) + 2 NADPH (MNXM738702) = 1,7-dodecanediol (MNXM149033) + 2 NADP(+) (MNXM5) + CoA (MNXM727276)
Mass and charge balanced.
EC numbers: 1.2.1.84 (alcohol-forming fatty acyl-CoA reductase (NADPH))

The same reaction in each source database:
- MetaCyc RXN-16408: 7-hydroxylauroyl-CoA + 2 NADPH + 2 H+ => dodecane-1,7-diol + coenzyme A + 2 NADP+
- ModelSEED rxn47988: 2 NADPH + 2 H+ + 7-hydroxydodecanoyl-CoA = 2 NADP + CoA + dodecane-1,7-diol
